Tyrosine Metabolism upload-662 (PW000898)

Organism: Homo sapiens
Category: Metabolic

Summary:
Tyrosine is produced in cells by hydroxylating (via phenylalanine hydroxylase) the essential amino acid phenylalanine. Half of the phenylalanine required goes into the production of tyrosine; if the diet is rich in tyrosine itself, the requirements for phenylalanine are reduced by about 50%. Phenylalanine hydroxylase is a mixed-function oxygenase: one atom of oxygen is incorporated into water and the other into the hydroxyl of tyrosine. The reductant is the tetrahydrofolate-related cofactor tetrahydrobiopterin, which is maintained in the reduced state by the NADH-dependent enzyme dihydropteridine reductase (DHPR). The catabolism of tyrosine starts with an α-ketoglutarate dependent transamination through the tyrosine transaminase, which generates p-hydroxyphenylpyruvate. The next oxidation step is catalyzed by p-hydroxylphenylpyruvate-dioxygenase and generates homogentisate (2,5-dihydroxyphenyl-1-acetate). In order to split the aromatic ring of homogentisate, a further dioxygenase, homogentistate-oxygenase is required. Through this reaction, maleylacetoacetate is created. Fumarylacetate is then generated by maleylacetoacetate-cis-trans-isomerase through rotation of the carboxyl group created from the hydroxyl group via oxidation. This cis-trans-isomerase contains glutathione as a coenzyme. Fumarylacetoacetate is finally split into acetoactate and fumarate via fumarylacetoacetate-hydrolase through the addition of a water molecule. Thereby fumarate (also a metabolite of the citric acid cycle) and acetoacetate (3-ketobutyroate) are liberated. Acetoacetate is a ketone body, which is activated with succinyl-CoA, and thereafter it can be converted into acetyl-CoA which in turn can be oxidized by the citric acid cycle or be used for fatty acid synthesis.

Compounds and other labels in the diagram:
Indole-5,6-quinone; L-Dopachrome; L-Tyrosine; Leucodopachrome; Melanin